Miscellaneous in Caenorhabditis elegans
Subsystem of Yilmaz2016 - Genome scale metabolic model - Caenorhabditis elegans (iCEL1273) (BioModels MODEL1604210000), a genome-scale metabolic model of Caenorhabditis elegans. It holds 29 reactions and 26 genes.

1. NADPH2:quinone oxidoreductase
   H+ + Nicotinamide adenine dinucleotide phosphate - reduced + Ubiquinone => Nicotinamide adenine dinucleotide phosphate + Ubiquinol  (cytosol)
   Genes: F39B2.3

2. diphosphate phosphohydrolase
   Diphosphate + H2O => 2 Phosphate + H+  (cytosol)
   Genes: lhpp-1

3. diphosphate phosphohydrolase
   Diphosphate + H2O => 2 Phosphate + H+  (mitochondria)
   Genes: pyp-1

4. artificial quinone conversion (q8 to q pool)
   Ubiquinone-8 => Ubiquinone  (mitochondria)

5. artificial quinone conversion (q9 to q pool)
   Ubiquinone-9 => Ubiquinone  (mitochondria)

6. NADH:ferricytochrome-b5 oxidoreductase
   Nicotinamide adenine dinucleotide - reduced + H+ + 2 Ferricytochrome b5 <=> Nicotinamide adenine dinucleotide + 2 Ferrocytochrome b5  (cytosol)
   Genes: T05H4.4 or hpo-19

7. NADPH:ferricytochrome-b5 oxidoreductase
   Nicotinamide adenine dinucleotide phosphate - reduced + H+ + 2 Ferricytochrome b5 <=> Nicotinamide adenine dinucleotide phosphate + 2 Ferrocytochrome b5  (cytosol)
   Genes: emb-8

8. 2-alkenal reductase
   Hexadecenal + Nicotinamide adenine dinucleotide phosphate - reduced + H+ => Hexadecanal + Nicotinamide adenine dinucleotide phosphate  (cytosol)
   Genes: unknown gene

9. D-alanine:oxygen oxidoreductase (deaminating)
   D-Alanine + H2O + O2 => Hydrogen peroxide + Ammonium + Pyruvate  (cytosol)
   Genes: daao-1

10. NADPH:oxygen oxidoreductase
   H+ + Nicotinamide adenine dinucleotide phosphate - reduced + O2 => Hydrogen peroxide + Nicotinamide adenine dinucleotide phosphate  (cytosol)
   Genes: bli-3

11. NADH:oxygen oxidoreductase
   H+ + Nicotinamide adenine dinucleotide - reduced + O2 => Hydrogen peroxide + Nicotinamide adenine dinucleotide  (cytosol)
   Genes: bli-3

12. thiosulfate:cyanide sulfurtranserase
   Hydrogen cyanide + Thiosulfate <=> H+ + Sulfite + Thiocyanate  (mitochondria)
   Genes: mpst-1 or mpst-2 or mpst-3 or mpst-4 or mpst-5 or mpst-6 or mpst-7

13. Adenosine 3,5-bisphosphate 3-phosphohydrolase
   H2O + Adenosine 3',5'-bisphosphate => AMP + Phosphate  (cytosol)
   Genes: bpnt-1 or gpap-1

14. inorganic triphosphatase
   H2O + Inorganic triphosphate => H+ + Phosphate + Diphosphate  (cytosol)
   Genes: unknown gene

15. inorganic triphosphatase (mitochondrial)
   H2O + Inorganic triphosphate => H+ + Phosphate + Diphosphate  (mitochondria)
   Genes: unknown gene

16. thiosulfate:cyanide sulfurtranserase
   Hydrogen cyanide + Thiosulfate <=> H+ + Sulfite + Thiocyanate  (cytosol)
   Genes: mpst-1 or mpst-2 or mpst-3 or mpst-4 or mpst-5 or mpst-6 or mpst-7

17. 3-mercaptopyruvate:cyanide sulfurtransferase
   Hydrogen cyanide + Mercaptopyruvate => H+ + Pyruvate + Thiocyanate  (cytosol)
   Genes: mpst-1 or mpst-2 or mpst-3 or mpst-4 or mpst-5 or mpst-6 or mpst-7

18. Trihexosylceramide galactohydrolase
   trihexosyl ceramide + H2O <=> D-Galactose + galactosyl glucosyl ceramide  (cytosol)
   Genes: gana-1

19. Trihexosylceramide N-acetylhexosaminohydrolase
   trihexosyl ceramide + N-Acetyl-D-galactosamine <=> globoside + H2O  (cytosol)
   Genes: hex-1 or hex-2 or hex-3 or hex-4 or hex-5

20. alpha-N-Acetyl-D-galactosaminide N-acetylgalactosaminohydrolase
   globoside + N-Acetyl-D-galactosamine <=> Forssman hapten + H2O  (cytosol)
   Genes: gana-1

21. oxidation of quinone
   Ubiquinol => Ubiquinone  (cytosol) Closed in the default model.

22. tmao and urea demand for osmotic balancing
   Trimethylamine N-oxide (C01104) + 2 Urea (C00086) => Trimethylamine N-oxide (C01104_b) + 2 Urea (C00086_b)  (cytosol)

23. cyclopropane fatty acid demand
   cis-3,4-methylenedecanoyl coa => Coenzyme A  (mitochondria)

24. electron transfer flavoprotein
   Electron transfer flavoprotein oxidized + Flavin adenine dinucleotide reduced => Electron transfer flavoprotein reduced + Flavin adenine dinucleotide oxidized  (mitochondria)

25. Electron-transferring-flavoprotein:ubiquinone oxidoreductase
   Electron transfer flavoprotein reduced + Ubiquinone => Electron transfer flavoprotein oxidized + Ubiquinol  (mitochondria)
   Genes: let-721 and (etfa-1 and etfb-1)

Boundary reactions, cytosol, leaves the system: L-Ascorbate; 6,7-Dihydrobiopterin; 3,5-Diiodo-L-tyrosine; Forssman hapten.

Genes: F39B2.3, lhpp-1, pyp-1, T05H4.4, hpo-19, daao-1, bli-3, mpst-1, mpst-2, mpst-3, mpst-4, mpst-5, mpst-6, mpst-7, bpnt-1, gpap-1, let-721, etfa-1, etfb-1, emb-8, gana-1, hex-1, hex-2, hex-3, hex-4, hex-5